Organism: Bacillus subtilis 168
Source: SubtiWiki

Genes in order:
1. phoB (BSU_05740): alkaline phosphatase III, heptaprenylglyceryl phosphate processing phosphatase
2. ydhF (BSU_05730): unknown

Activated by: phoP
Sigma factor: sigA, sigE

Operon: phoB to ydhF operon
